Drug: Batabulin sodium (USAN)
KEGG drug D03059

[Properties]
  Formula: C13H6F6NO3S. Na
  Exact mass: 392.9870
  Mol weight: 393.24

[Efficacy]
  Antineoplastic, Tubulin polymerization inhibitor

[Pathways of the targets]
  Gap junction (hsa04540)

[Classification]
  Target-based classification of drugs > Not elsewhere classified > Cellular process > Cytoskeleton > TUBB

[Comment]
  Treatment of various refractory cancers, including hepatocellular carcinoma, breast, colon and non-small cell lung cancer
  Chemical structure group: DG01412

[Cross-references]
  CAS: 195533-98-3
  PubChem: 17397214
  LigandBox: D03059
